Sulfates
Anguilla japonica, Comparative Toxicogenomics Database, MeSH D013431

Interactions in context:
- SLC13A1 protein results in increased transport of Sulfates (PMID 15802556)
- SLC26A1 protein results in increased transport of Sulfates (PMID 15802556)
